FigS4-Bleft.ode (SBML model, repository matthiaskoenig/sbmlutils)

XPP model
This model was converted from XPP ode format to SBML using sbmlutils-0.1.5a6.
# XPP scripts for supplementary Figure S4B left of # Maex R, Grinevich VP, Grinevich V, Budygin E, Bencherif M, Gutkin B (2014) # Understanding the role a7 nicotinic receptors play in dopamine efflux # in nucleus accumbens. ACS Chemical Neuroscience 5, 1032-1040. # # Desensitization model of Figure 2B; varying the efficacy of the a7 partial agonist TC-7020.
# Output is accumbal dopamine concentration in microM.
# Naming conventions # # V_ = membrane voltage of (neuron or neuron population) # R_ = release of (transmitter) # C_ = concentration of (transmitter) # I_ = membrane current of (channel or receptor) # P_ = presynatic membrane current of (receptor) # tau_ = time-constant of # tmin_ = minimum value of time-constant of # tmax_ = maximum value of time-constant of # inf_ = steady-state value of # act_ = level of activation of (receptor) # des_ = level of desensitisation of (receptor) # w_ = weight of # EC50_ = halfmax concentration of steady-state response # Ktau_ = halfmax concentration of time-constant # stim_ = stimulation by
# glu = glutamate or glu-ergic neuron (population) # dop = dopamine or dopamine-ergic neuron (population) # gab = gaba or gaba-ergic neuron (population) # ach = acetylcholine # nic = nicotine # a7 = alpha7-type nicACh receptor # a4b2 = alpha4-beta2-type nicACh receptor # bas = basal #
# Units # time seconds # concentration microMolar (nanoMolar in printed figures)
# Transfer functions (input-output) # sigmoid f(x) = 1/(1 + exp(-x)) # halfwave rectification hwr(x) = heav(x) * x # clipped at 0 and 1 clip(x) = (1 + (x-1) * (heav (1-x))) * heav(x) # Hill equation # Hill(x,K,n) = 1 / (1 + (K/x)^n) Hill(x,K,n) = x^n / (x^n + K^n) # competitive Hill ---THIS IS NEW and allows for competitive inhibition between up to three compounds --- compHill(x,y,z,wx,wy,wz,Kx,Ky,Kz,n) = \ (wx * x^n/(x^n + Kx^n * (1 + (y/Ky)^n + (z/Kz)^n))) + \ (wy * y^n/(y^n + Ky^n * (1 + (x/Kx)^n + (z/Kz)^n))) + \ (wz * z^n/(z^n + Kz^n * (1 + (x/Kx)^n + (y/Ky)^n))) # rectangular pulse rect_pulse(t,from,to,amp) = amp * (heav (t-from) - heav (t-to))
# THE MODEL (some of this code is based on Graupner & Gutkin)
# We now have two neuron populations sharing inputs from # glu neurons (mostly a7-driven) and through a4b2 receptors. # The parameter coefficients r and s specify the balance # between these inputs.
par s=0.8,r=0.8
# the dynamics of the dopaminergic neuron population V_dop
V_dop' = (-V_dop - I_gab + hwr (I_basDop + s*I_glu + r*I_b2)) / tau_Vdop
par tau_Vdop=0.02,I_basDop=0.1 aux aux_hwr=hwr (I_basDop + s*I_glu + r*I_b2)
# the dynamics of the gaba-ergic neuron population V_gab
V_gab' = (-V_gab + hwr ((1-s)*I_glu + (1-r)*I_b2)) / tau_Vgab
par tau_Vgab=0.02
# the (stationary) glutamatergic input I_glu to dopamine (and GABA) neurons
I_glu = w_glu * clip (V_glu + P_glu)
par w_glu=1,V_glu=0.1
# the (varying) gaba-ergic input I_gab to dopamine neurons
I_gab = w_gab * clip (V_gab + I_basGab)
aux auxI_gab=I_gab par w_gab=1.5 par I_basGab=-0.05 aux auxI_gab=I_gab
# the presynaptic facilitation of glu input to dopamine (and GABA) neurons
P_glu = P_a7
# the dynamics of presynaptic a7 receptors (same single variable for # glu inputs to dopamine cells in VTA and medium spiny neurons in striatum)
P_a7 = act_a7 * (1 - des_a7) aux auxP_a7=P_a7 aux auxact_a7=act_a7 aux auxsen_a7=1-des_a7
# /* activation of alpha7 */
act_a7' = (- act_a7 + inf_actA7) / tau_actA7
inf_actA7 = compHill(C_ach, C_nic, C_agA7, \ 1, w_actNicA7, w_actAgA7, \ EC50_A7ach, EC50_A7nic, EC50_A7ag, Hill_actA7)
par EC50_A7=80 par EC50_A7ach=68 par EC50_A7nic=13 par Hill_actA7=1.73 par EC50_A7ag=0.03 par w_actNicA7=0.8 par tau_actA7=0.005
# THIS IS THE PARAMETER VARIED IN THE FIGURE # par w_actAgA7=0.1 par w_actAgA7=0.3 # par w_actAgA7=1.0 # par w_actAgA7=2.0
# /* desensitisation of alpha7 */
des_a7' = (- des_a7 + inf_desA7) / tau_desA7
inf_desA7 = compHill( 0, C_nic, C_agA7, \ 1, 1, 1, \ 1, IC50_A7nic, IC50_A7ag, Hill_desA7)
par IC50_A7nic=1.3 par Hill_desA7=2
par IC50_A7ag=0.002
tau_desA7 = tmin_desA7 + \ tmax_desA7 * (1 - inf_desA7) aux aux_tdA7=tau_desA7
par tmin_desA7=0.05 par tmax_desA7=120
# the dynamics of somatic a4b2 receptors on the soma/dendrite of dopamine neurons
I_b2 = act_b2 * (1 - des_b2)
aux auxI_b2=I_b2 aux auxact_b2=act_b2 aux auxsen_b2=1-des_b2
# /* activation of alpha4beta2 */
act_b2' = (- act_b2 + inf_actB2) / tau_actB2
inf_actB2 = compHill(C_ach, C_nic, C_agB2, \ 1, w_actNicB2, w_actAgB2, \ EC50_B2ach, EC50_B2nic, EC50_B2ag, Hill_actB2)
par EC50_actB2=30 par EC50_B2ach=30 par EC50_B2ag=30 par EC50_B2nic=0.23 par Hill_actB2=1.05 par w_actNicB2=2 par w_actAgB2=1 par tau_actB2=0.005
# /* desensitisation */
des_b2' = (- des_b2 + inf_desB2) / tau_desB2
inf_desB2 = Hill (C_nic + C_agB2, EC50_desB2, Hill_desB2)
tau_desB2 = tmin_desB2 + \ tmax_desB2 * Hill (Ktau_desB2, C_nic + C_agB2, Htau_desB2)
aux aux_tdB2=tau_desB2
par EC50_desB2=0.061 par Hill_desB2=0.5 par tmin_desB2=0.5 par tmax_desB2=600 par Ktau_desB2=0.11 par Htau_desB2=3
# the dynamics of dopamine release AND RE-UPTAKE # This is a bit complicated because for a fair comparison, all dopamine levels # are normalized to the same fixed baseline (about 50 nanoMolar). Hence we assume # that homeostatic mechanisms are at work that keep the baseline fixed under variable # parameter conditions (mostly varying cholinergic tones).
R_dop' = (C_basDop * (1 + (V_dop-ss_Vdop) / ss_Vdop) - R_dop) / tau_Rdop - R_dop * Vmax_Rdop / (R_dop + EC50_Rdop)
par tau_Rdop=0.2,P_a7bas=0.01 par C_basDop=0.1 # the following values are from Chen and Budygin 2007 par Vmax_Rdop=1.3 par EC50_Rdop=0.2
# the physiological (ach) and pharmacological (nic, specific a7 and a4b2 agonists) stimuli
# /* acetylcoline */ par C_ach=20
# /* nicotine */ stim_nic = bas_nic + rect_pulse (t, 66, 67, dose_Nic) par dose_Nic=5
# we now simulate an alpha function as a second-order ode # the alpha-function is area normalized # to calculate its peak, take amplitude and divide by 10*e
C_nic_nic' = (-C_nic_nic + stim_nic)/tau1_nic C_nic' = (-C_nic + C_nic_nic)/tau2_nic
par tau1_nic=10,tau2_nic=10,bas_nic=0
# /* alpha7 agonist */
stim_a7 = rect_pulse (t, 36, 37, dose_Aga7) par dose_Aga7=0.3
C_agA7A7' = (-C_agA7A7 + stim_a7) / tau1_agA7 C_agA7' = (-C_agA7 + C_agA7A7) / tau2_agA7
par tau1_agA7=10,tau2_agA7=10
# /* alpha4 beta2 agonist */
stim_b2 = rect_pulse (t, 60, 61, 0) C_agB2' = (-C_agB2 + stim_b2) / tau_agB2
par tau_agB2=10
# /* calculating the steady-states (in reverse order) */ ss_Ib2 = compHill( C_ach, 0, 0, \ 1, w_actNicB2, w_actAgB2, \ EC50_B2ach, EC50_B2nic, EC50_B2ag, Hill_actB2) ss_Pa7 = compHill( C_ach, 0, 0, \ 1, w_actNicA7, w_actAgA7, \ EC50_A7ach, EC50_A7nic, EC50_A7ag, Hill_actA7) ss_Pglu = ss_Pa7 ss_Iglu = w_glu * clip (V_glu + ss_Pglu) ss_Vgab = hwr ((1-s)*ss_Iglu + (1-r)*ss_Ib2) ss_Igab = w_gab * clip (ss_Vgab + I_basGab) ss_Vdop = - ss_Igab + hwr (I_basDop + s*ss_Iglu + r*ss_Ib2) # aux auxss_Vdop=ss_Vdop
# the initial conditions act_a7(0)=0 des_a7(0)=0 act_b2(0)=0 des_b2(0)=0 V_dop(0)=0 V_gab(0)=0 C_nic(0)=bas_nic C_nic_nic(0)=bas_nic
# the numerical parameters @ MAXSTOR=500000 @ BOUNDS=1e+8 @ DT=0.005 @ TOTAL=150 @ xlo=20 @ xhi=120 @ ylo=0 @ yhi=0.12 @ METHOD=rk @ NJMP=20 @ YP=r_dop done
This file has been produced by sbmlutils.
Copyright © 2017 Matthias Koenig
Redistribution and use of any part of this model, with or without modification, are permitted provided that the following conditions are met:
Redistributions of this SBML file must retain the above copyright notice, this list of conditions and the following disclaimer.
Redistributions in a different form must reproduce the above copyright notice, this list of conditions and the following disclaimer in the documentation and/or other materials provided with the distribution.


Rules and equations
- d(v_dop)/dt = (-v_dop - i_gab + hwr(i_basdop + s * i_glu + r * i_b2)) / tau_vdop
- d(v_gab)/dt = (-v_gab + hwr((1 - s) * i_glu + (1 - r) * i_b2)) / tau_vgab
- d(act_a7)/dt = (-act_a7 + inf_acta7) / tau_acta7
- d(des_a7)/dt = (-des_a7 + inf_desa7) / tau_desa7
- d(act_b2)/dt = (-act_b2 + inf_actb2) / tau_actb2
- d(des_b2)/dt = (-des_b2 + inf_desb2) / tau_desb2
- d(r_dop)/dt = (c_basdop * (1 + (v_dop - ss_vdop) / ss_vdop) - r_dop) / tau_rdop - r_dop * vmax_rdop / (r_dop + ec50_rdop)
- d(c_nic_nic)/dt = (-c_nic_nic + stim_nic) / tau1_nic
- d(c_nic)/dt = (-c_nic + c_nic_nic) / tau2_nic
- d(c_aga7a7)/dt = (-c_aga7a7 + stim_a7) / tau1_aga7
- d(c_aga7)/dt = (-c_aga7 + c_aga7a7) / tau2_aga7
- d(c_agb2)/dt = (-c_agb2 + stim_b2) / tau_agb2
- aux_hwr = hwr(i_basdop + s * i_glu + r * i_b2)
- i_glu = w_glu * clip(v_glu + p_glu)
- i_gab = w_gab * clip(v_gab + i_basgab)
- auxi_gab = i_gab
- p_glu = p_a7
- p_a7 = act_a7 * (1 - des_a7)
- auxp_a7 = p_a7
- auxact_a7 = act_a7
- auxsen_a7 = 1 - des_a7
- inf_acta7 = comphill(c_ach, c_nic, c_aga7, 1, w_actnica7, w_actaga7, ec50_a7ach, ec50_a7nic, ec50_a7ag, hill_acta7)
- inf_desa7 = comphill(0, c_nic, c_aga7, 1, 1, 1, 1, ic50_a7nic, ic50_a7ag, hill_desa7)
- tau_desa7 = tmin_desa7 + tmax_desa7 * (1 - inf_desa7)
- aux_tda7 = tau_desa7
- i_b2 = act_b2 * (1 - des_b2)
- auxi_b2 = i_b2
- auxact_b2 = act_b2
- auxsen_b2 = 1 - des_b2
- inf_actb2 = comphill(c_ach, c_nic, c_agb2, 1, w_actnicb2, w_actagb2, ec50_b2ach, ec50_b2nic, ec50_b2ag, hill_actb2)
- inf_desb2 = hill(c_nic + c_agb2, ec50_desb2, hill_desb2)
- tau_desb2 = tmin_desb2 + tmax_desb2 * hill(ktau_desb2, c_nic + c_agb2, htau_desb2)
- aux_tdb2 = tau_desb2
- stim_nic = bas_nic + rect_pulse(t, 66, 67, dose_nic)
- stim_a7 = rect_pulse(t, 36, 37, dose_aga7)
- stim_b2 = rect_pulse(t, 60, 61, 0)
- ss_ib2 = comphill(c_ach, 0, 0, 1, w_actnicb2, w_actagb2, ec50_b2ach, ec50_b2nic, ec50_b2ag, hill_actb2)
- ss_pa7 = comphill(c_ach, 0, 0, 1, w_actnica7, w_actaga7, ec50_a7ach, ec50_a7nic, ec50_a7ag, hill_acta7)
- ss_pglu = ss_pa7
- ss_iglu = w_glu * clip(v_glu + ss_pglu)
- ss_vgab = hwr((1 - s) * ss_iglu + (1 - r) * ss_ib2)
- ss_igab = w_gab * clip(ss_vgab + i_basgab)
- ss_vdop = -ss_igab + hwr(i_basdop + s * ss_iglu + r * ss_ib2)
- t = time

Functions
- max(x, y) = {x if x > y; otherwise y}
- min(x, y) = {x if x < y; otherwise y}
- heav(x) = {0 if x < 0; 0.5 if x = 0; 1 if x > 0; otherwise 0}
- mod(x, y) = {x - y * ceiling(x / y) if x < 0 xor y < 0; otherwise x - y * floor(x / y)}
- f(x) = 1 / (1 + exp(-x))
- hwr(x) = heav(x) * x
- clip(x) = (1 + (x - 1) * heav(1 - x)) * heav(x)
- hill(x, k, n) = x^n / (x^n + k^n)
- comphill(x, y, z, wx, wy, wz, kx, ky, kz, n) = wx * x^n / (x^n + kx^n * (1 + (y / ky)^n + (z / kz)^n)) + wy * y^n / (y^n + ky^n * (1 + (x / kx)^n + (z / kz)^n)) + wz * z^n / (z^n + kz^n * (1 + (x / kx)^n + (y / ky)^n))
- rect_pulse(t, from, to, amp) = amp * (heav(t - from) - heav(t - to))

Parameters
s = 0.8; r = 0.8; tau_vdop = 0.02; i_basdop = 0.1; tau_vgab = 0.02; w_glu = 1; v_glu = 0.1; w_gab = 1.5; i_basgab = -0.05; ec50_a7 = 80; ec50_a7ach = 68; ec50_a7nic = 13
hill_acta7 = 1.73; ec50_a7ag = 0.03; w_actnica7 = 0.8; tau_acta7 = 0.005; w_actaga7 = 0.3; ic50_a7nic = 1.3; hill_desa7 = 2; ic50_a7ag = 0.002; tmin_desa7 = 0.05; tmax_desa7 = 120; ec50_actb2 = 30; ec50_b2ach = 30
ec50_b2ag = 30; ec50_b2nic = 0.23; hill_actb2 = 1.05; w_actnicb2 = 2; w_actagb2 = 1; tau_actb2 = 0.005; ec50_desb2 = 0.061; hill_desb2 = 0.5; tmin_desb2 = 0.5; tmax_desb2 = 600; ktau_desb2 = 0.11; htau_desb2 = 3
tau_rdop = 0.2; p_a7bas = 0.01; c_basdop = 0.1; vmax_rdop = 1.3; ec50_rdop = 0.2; c_ach = 20; dose_nic = 5; tau1_nic = 10; tau2_nic = 10; bas_nic = 0; dose_aga7 = 0.3; tau1_aga7 = 10
tau2_aga7 = 10; tau_agb2 = 10; act_a7 = 0; des_a7 = 0; act_b2 = 0; des_b2 = 0; v_dop = 0; v_gab = 0; c_nic = 0; c_nic_nic = 0; r_dop = 0; c_aga7a7 = 0
c_aga7 = 0; c_agb2 = 0

Initial assignments
- c_nic = bas_nic
- c_nic_nic = bas_nic